Possible Homo sapiens genes, matched automatically to the figure's text: STAM, IRF9, MTOR

Caption: Unique mouse microarray gene IDs involved in Jak/Stat signaling that overlap with human JAK/STAT gene IDs with known interactions with BPA in The Comparative Toxicogenomics Database are shown in red.
Paper: Epigenome-wide DNA Methylation Analysis Implicates Neuronal and Inflammatory Signaling Pathways in Adult Murine Hepatic Tumorigenesis following Perinatal Exposure to Bisphenol A. Caren Weinhouse, et al. Environ Mol Mutagen. ;57(6):435-446. PMC4945497, Figure 1
Pathway figure: Epigenome-wide DNA Methylation Analysis Implicates Neuronal and Inflammatory Signaling Pathways in Adult Murine Hepatic Tumorigenesis following Perinatal Exposure to Bisphenol A
